N-Glycan biosynthesis in Papiliotrema laurentii
Subsystem of papla-GEM, a genome-scale metabolic model of Papiliotrema laurentii. It holds 3 reactions and 3 genes.

- GDP-alpha-D-mannose + N,N'-diacetylchitobiosyldiphosphodolichol -> beta-D-mannosyldiacetylchitobiosyldiphosphodolichol + GDP in the cytoplasm. beta-1,4 mannosyltransferase (EC 2.4.1.142), encoded by PAPLA_00090.
- CTP + dolichol -> CDP + dolichyl phosphate + H+ in the cytoplasm. dolichol kinase (EC 2.7.1.108), encoded by PAPLA_04079.
- dolichyl phosphate [cytoplasm] + GDP-alpha-D-mannose [cytoplasm] -> dolichyl D-mannosyl phosphate [endoplasmic reticulum] + GDP [cytoplasm]. dolichyl-phosphate D-mannosyltransferase (EC 2.4.1.83), encoded by PAPLA_03913.